xylR (Xylose operon regulatory protein, xylR, UniProt P0ACI3)

Organism: Escherichia coli K-12

Function
Regulatory protein for the xylBAFGHR operon.

Reactions it takes part in
xylR + D-Xylose => XylR-Xylose DNA-binding transcriptional activator
xylose divergent operon transcriptional activator => xylR